Organism: Homo sapiens

Complexes listed under this subunit:
- [this subunit] x4 [PDB; PDB:6oi5, PDB:6oi6, PDB:6oib, PDB:6oic, PDB:6mo6, PDB:8dhk, PDB:6wh6, PDB:6mp5]

Subunit: SQOR